Organism: Homo sapiens
EC: 1.13.11.-, 1.13.11.31, 1.13.11.33
Location: Cytoplasm
General function: Involved in metal ion binding
Specific function: Oxygenase and 14,15-leukotriene A4 synthase activity.
Domains: PLAT (PF01477), Lipoxygenase (PF00305)

Reactions
Arachidonic acid + Oxygen = 12(S)-HPETE (experimental data; R01596)

Associated metabolites
Arachidonic acid; Fe2+; Oxygen; 12(S)-HPETE; Eicosatetraenoic acid

Pathways
Acetaminophen  Action Pathway (SMP00710); Acetylsalicylic Acid Action Pathway (SMP00083); Antipyrine Action Pathway (SMP00692); Antrafenine Action Pathway (SMP00693); Arachidonic Acid Metabolism (SMP00075); Arachidonic acid metabolism (map00590); Bromfenac Action Pathway (SMP00102); Carprofen Action Pathway (SMP00694); Celecoxib Action Pathway (SMP00096); Diclofenac Action Pathway (SMP00093); Diflunisal Action Pathway (SMP00289); Etodolac Action Pathway (SMP00084); Etoricoxib Action Pathway (SMP00695); Fenoprofen Action Pathway (SMP00696); Flurbiprofen Action Pathway (SMP00697); Ibuprofen Action Pathway (SMP00086); Indomethacin Action Pathway (SMP00104); Ketoprofen Action Pathway (SMP00085); Ketorolac Action Pathway (SMP00098); Leukotriene C4 Synthesis Deficiency (SMP00353); leukotriene D4 biosynthesis; Lornoxicam Action Pathway (SMP00700); Lumiracoxib Action Pathway (SMP00699); Magnesium salicylate Action Pathway (SMP00698); Mefenamic Acid Action Pathway (SMP00109); Meloxicam Action Pathway (SMP00106); Nabumetone Action Pathway (SMP00114); Naproxen Action Pathway (SMP00120); Nepafenac Action Pathway (SMP00702); Oxaprozin Action Pathway (SMP00113); Phenylbutazone Action Pathway (SMP00701); Piroxicam Action Pathway (SMP00077); Rofecoxib Action Pathway (SMP00087); Salicylate-sodium Action Pathway (SMP00708); Salicylic Acid Action Pathway (SMP00709); Salsalate Action Pathway (SMP00707); Serotonergic synapse (map04726); Sulindac Action Pathway (SMP00094); Suprofen Action Pathway (SMP00101); Tenoxicam Action Pathway (SMP00706); Tiaprofenic Acid Action Pathway (SMP00705); Tolmetin Action Pathway (SMP00704); Trisalicylate-choline Action Pathway (SMP00703); Valdecoxib Action Pathway (SMP00116)

Gene Ontology
Biological process: positive regulation of cell proliferation; fatty acid oxidation; positive regulation of cell growth; positive regulation of apoptotic process; positive regulation of gene expression; negative regulation of apoptotic process; positive regulation of cysteine-type endopeptidase activity involved in apoptotic process; superoxide anion generation; cellular component movement; leukotriene biosynthetic process; positive regulation of cell adhesion; negative regulation of cell killing; positive regulation of cell killing; positive regulation of endothelial cell differentiation; positive regulation of endothelial cell migration; positive regulation of mitochondrial depolarization
Cellular component: cytosol; sarcolemma
Function: ion binding; cation binding; metal ion binding; binding; catalytic activity; transition metal ion binding; oxidoreductase activity; iron ion binding; oxidoreductase activity, acting on single donors with incorporation of molecular oxygen; oxidoreductase activity, acting on single donors with incorporation of molecular oxygen, incorporation of two atoms of oxygen; lipoxygenase activity
Molecular function: iron ion binding; arachidonate 12-lipoxygenase activity; hepoxilin-epoxide hydrolase activity; lipoxygenase activity
Process: metabolic process; cellular metabolic process; organic acid metabolic process; oxoacid metabolic process; carboxylic acid metabolic process; monocarboxylic acid metabolic process; fatty acid metabolic process; oxidation reduction; unsaturated fatty acid metabolic process; icosanoid metabolic process; leukotriene metabolic process

References
PMID 15489334, PMID 15308583, PMID 2377602, PMID 2217179, PMID 2244907, PMID 1447217, PMID 1570320, PMID 8304420

Protein: Arachidonate 12-lipoxygenase, 12S-type (gene ALOX12, UniProt P18054, HMDBP00974, locus 17p13.1); also called 12S-LOX, 12S-lipoxygenase, Platelet-type lipoxygenase 12